Caption: Proposed biosynthetic pathway of methanofuran in M. jannaschii.
Paper: Identification of the Final Two Genes Functioning in Methanofuran Biosynthesis in Methanocaldococcus jannaschii. Yu Wang, et al. J Bacteriol. 2015 Sep;197(17):2850-2858. PMC4524034, F1
Pathway figure: Proposed biosynthetic pathway of methanofuran in M
